methylenediurea deaminase
EC 3.5.1.141
Class: Hydrolases > Acting on carbon-nitrogen bonds, other than peptide bonds > In linear amides
Systematic name: methylenediurea amidohydrolase
Also called: methylenediurease

## Reaction
  methylenediurea + 2 H2O = urea + formaldehyde + 2 NH3 + CO2 (overall reaction)
  (1a) methylenediurea + H2O = N-(carboxyaminomethyl)urea + NH3
  (1b) N-(carboxyaminomethyl)urea = N-(aminomethyl)urea + CO2 (spontaneous)
  (1c) N-(aminomethyl)urea + H2O = N-(hydroxymethyl)urea + NH3
  (1d) N-(hydroxymethyl)urea = urea + formaldehyde (spontaneous)

## Reactions in KEGG
  Methylenediurea + 2 H2O <=> Urea + Formaldehyde + 2 Ammonia + CO2 (R13629)
  Methylenediurea + H2O <=> N-(Carboxyaminomethyl)urea + Ammonia (R05170)
  N-(Carboxyaminomethyl)urea <=> N-(Aminomethyl)urea + CO2 (R05171)
  N-(Aminomethyl)urea + H2O <=> N-(Hydroxymethyl)urea + Ammonia (R05172)
  N-(Hydroxymethyl)urea <=> Urea + Formaldehyde (R13630)

## Substrates
  methylenediurea; H2O; N-(carboxyaminomethyl)urea; N-(aminomethyl)urea; N-(hydroxymethyl)urea

## Products
  urea; formaldehyde; NH3; CO2; N-(carboxyaminomethyl)urea; N-(aminomethyl)urea; N-(hydroxymethyl)urea

## Comment
  The enzyme acts on several methyleneurea condensates including trimethylenetetraurea, dimethylenetriurea, and methylenediurea. An initial hydrolysis of the terminal amino group is followed by spontaneous decarboxylation, generating a new terminal amino group. A second hydrolysis generates a terminal hydroxymethyl group that leaves in the form of formaldehyde. The enzyme, characterized from the bacteria Brucella anthropi, Cupriavidus pauculus, and Agrobacterium radiobacter, can also act on allantoate, which is hydrolysed to ureidoglycolate, ammonia and carbon dioxide.

## History
  EC 3.5.1.141 created 1999 as EC 3.5.3.21, transferred 2025 to EC 3.5.1.141

## References
  Jahns T et al. Purification and characterisation of an enzyme from a strain of Ochrobactrum anthropi that degrades condensation products of urea and formaldehyde (ureaform). Can J Microbiol 43:1111-1117 (1997)
  Jahns T and Kaltwasser H. Mechanism of microbial degradation of slow-release fertilizers. J Polym Environ 8:11-16 (2000)
  Jahns T et al. Biodegradability of urea-aldehyde condensation products. J Polym Environ 11:155-159 (2003)
  Koivunen ME et al. Purification and characterization of a methylene urea-hydrolyzing enzyme from Rhizobium radiobacter (Agrobacterium tumefaciens). Soil Biol Biochem 35:1433-1442 (2003)
  Yang Z et al. The study on biodegradation of methylene urea by activated sludge. Polym Degrad Stab 128:107-114 (2016)
